Critical comparison of topology-based pathway analysis methods
A critical comparison of topology-based pathway analysis methods. Ivana Ihnatova, et al. PLoS One. 2018;13(1):e0191154. PMC5784953, F7

(A) Recommended methods for specific scenarios based on experimental design, available input data, platform density, sample size and expected number of differentially expressed genes. (B) The most important deregulated genes in particular methods. Individual methods prefer different genes as the most important for pathway deregulation, and these preferences represent another factor for optimal method selection. The genes are defined mostly by their topological properties (e.g. number of interactions). Examples of genes must be interpreted within specific pathway (p53 signalling pathway for p53, Non-small cell lung cancer for others), and specific pathway pre-processing (graphite). (C) An illustrative example of the most important genes in the Non-small cell lung cancer pathway from KEGG database as available in the graphite package.

Text mining of the figure suggests these Homo sapiens genes: WNK3, GRB2, TGFA, EGF, RARB, ERBB2, EGFR, RXRA, KRAS, PIK3CA, PLCG2, PLCG1, RXRB, SOS1, SOS2, RXRG, ALK, PRKCA, PRKCG, PRKCB, ARAF, BRAF, PDPK1, STK4, AKT2, BAD, HRAS, RASSF1, AKT1
